MNXR178032: CCA  tRNA nucleotidyltransferase

Reaction: 2 CTP + ATP + tRNA-precursors = 3 diphosphate + a tRNA containing a 3' CCA end
Not balanced or not checked.
Compounds:
- CTP (MNXM1103718; chebi:37563), C9H12N3O14P3, charge -4, SMILES NC1=NC(=O)N([C@@H]2O[C@H](COP(=O)([O-])OP(=O)([O-])OP(=O)([O-])[O-])[C@@H](O)[C@H]2O)C=C1
- ATP (MNXM3; chebi:30616), C10H12N5O13P3, charge -4, SMILES NC1=NC=NC2=C1N=CN2[C@@H]1O[C@H](COP(=O)([O-])OP(=O)([O-])OP(=O)([O-])[O-])[C@@H](O)[C@H]1O
- tRNA-precursors (MNXM722277; seedM:cpd28576), C10H14O16P3*4, charge -3, SMILES [*]OP(=O)([O-])OC[C@H]1O[C@@H]([*])[C@H](O)[C@@H]1OP(=O)([O-])OC[C@H]1O[C@@H]([*])[C@H](O)[C@@H]1OP(=O)([O-])O[*]
- diphosphate (MNXM11; chebi:33019), HO7P2, charge -3, SMILES [H]OP(=O)([O-])OP(=O)([O-])[O-]
- a tRNA containing a 3' CCA end (MNXM22244; metacycM:tRNAs-with-CCA), C28H34N11O21P3*, charge -3, SMILES [*]OP(=O)([O-])OC[C@H]1O[C@@H](N2C=CC(N)=NC2=O)[C@H](O)[C@@H]1OP(=O)([O-])OC[C@H]1O[C@@H](N2C=CC(N)=NC2=O)[C@H](O)[C@@H]1OP(=O)([O-])OC[C@H]1O[C@@H](N2C=NC3=C(N)N=CN=C32)[C@H](O)[C@@H]1O
EC numbers: 2.7.7.72 (CCA tRNA nucleotidyltransferase)

The same reaction in each source database:
- ModelSEED rxn27388 (CCA  tRNA nucleotidyltransferase; -C-C-A pyrophosphorylase; ATP (CTP):tRNA nucleotidyltransferase; ATP(CTP)-tRNA nucleotidyltransferase; CCA tRNA nucleotidyltransferase; CCA-adding enzyme, tRNA adenylyltransferase, tRNA cytidylyltransferase, tRNA CCA-pyrophosphorylase; CTP(ATP):tRNA nucleotidyltransferase; CTP,CTP,ATP:tRNA cytidylyl,cytidylyl,adenylyltransferase; CTP:tRNA cytidylyltransferase; TRNA-CYTIDYLYLTRANSFERASE-RXN.c; ribonucleic cytidylic cytidylic adenylic pyrophosphorylase; ribonucleic cytidylyltransferase; tRNA adenylyl(cytidylyl)transferase; tRNA cytidylyltransferase; tRNA-nucleotidyltransferase; transfer RNA adenylyltransferase; transfer ribonucleate adenyltransferase; transfer ribonucleate adenylyltransferase; transfer ribonucleate cytidylyltransferase; transfer ribonucleate nucleotidyltransferase; transfer ribonucleic acid nucleotidyl transferase; transfer ribonucleic adenylyl (cytidylyl) transferase; transfer ribonucleic-terminal trinucleotide nucleotidyltransferase; transfer-RNA nucleotidyltransferase): ATP + 2 CTP + tRNA-precursors = 3 PPi + tRNAs-with-CCA
